MNXR192198: chlorophyllide-a:phytyl-diphosphate phytyltransferase

Reaction: chlorophyllide a (MNXM1108183) + phytyl diphosphate (MNXM741281) = chlorophyll a (MNXM1108239) + diphosphate (MNXM11)
Mass and charge balanced.
EC numbers: 2.5.1.62 (chlorophyll synthase)

The same reaction in each source database:
- KEGG R06284 (chlorophyllide-a:phytyl-diphosphate phytyltransferase): Chlorophyllide + Phytyl diphosphate <=> Chlorophyll a + Diphosphate
- ModelSEED rxn04161 (chlorophyllide-a:phytyl-diphosphate phytyltransferase; R06284; chlorophyll synthase): H+ + Chlorophyllide + Phytyl diphosphate = PPi + Chlorophyll a
- ModelSEED rxn28811 (RXN1F-66.d; chlorophyll synthase; chlorophyllide-a:phytyl-diphosphate phytyltransferase): H+ + Chlorophyllide + Phytyl diphosphate = PPi + Chlorophyll a
- ModelSEED rxn38543 (RXN1F-66.e; chlorophyll synthase; chlorophyllide-a:phytyl-diphosphate phytyltransferase): H+ + Chlorophyllide + Phytyl diphosphate = PPi + Chlorophyll a
